AICDA: pathway-derived functional interactions
Reactome functional interaction network. Organism: Homo sapiens.

AICDA acts on [catalysis] H2AX, H3-3A, H4C1.
AICDA is acted on by [expression control] EP300, STAT4.